Points of inhibition for ibrutinib, idelalisib, fostamatinib, and Lck-i in the BCR signaling pathway
Does B Cell Receptor Signaling in Chronic Lymphocytic Leukaemia Cells Differ from That in Other B Cell Types?. Joseph R. Slupsky. Scientifica (Cairo). 2014;2014:208928. PMC4102070, F4

Points of inhibition for ibrutinib, idelalisib, fostamatinib, and Lck-i in the BCR signaling pathway. Illustration of proximal signals initiated during BCR engagement and points where well described inhibitors act. (a) Lck-i acts to inhibit the most proximal signaling event of SFK-mediated phosphorylation of tyrosine residues within CD79. Ibrutinib acts to inhibit the ability of Btk to phosphorylate and activate PLCγ2. (b) Fostamatinib acts to inhibit Syk kinase activity as well as that of Lyn. Idelalisib works to inhibit PI3Kδ to limit the formation of PIP3 and has the effect of blocking membrane interaction of signaling proteins containing PH domains such as PDK1, Akt, and Btk.

Automatic matches of the figure's words to Homo sapiens gene names (unchecked): BTK, BLNK, LCK, LYN, PLCG2
